CACNG2 (Homo sapiens): relations recorded in Comparative Toxicogenomics Database

CACNG2 is affected by Aflatoxin B2 alpha [PMID 30157460]; Resveratrol [PMID 23557933]; aflatoxin B1 [PMID 27153756, 30157460]; benzo[a]pyrene [PMID 27901495]; benzo[e]pyrene [PMID 30157460]; bisphenol A [PMID 31601247]; folic acid [PMID 21867686]; fulvestrant [PMID 31601247]; lead(0) [PMID 28903495]; methapyrilene [PMID 30157460]; silicon dioxide [PMID 25895662]; vanadyl sulfate [PMID 16330358].